D-Alanyl-alanyl-poly(glycerolphosphate) (cpd12549) in ModelSEED biochemistry

formula C86H143N3O33P4R, charge -3, mass 313.0; SMILES *OC[C@H](COP(=O)([O-])OC[C@H](COP(=O)([O-])O[C@H]1[C@H](O)[C@H](NC(C)=O)[C@H](O[C@H]2[C@H](O)[C@@H](NC(C)=O)[C@@H](OP(=O)([O-])OP(=O)([O-])OC/C=C(/C)CC/C=C(/C)CC/C=C(/C)CC/C=C(/C)CC/C=C(/C)CC/C=C(/C)CC/C=C(/C)CC/C=C(/C)CC/C=C(\C)CC/C=C(\C)CCC=C(C)C)O[C@@H]2CO)O[C@@H]1CO)OC(=O)[C@@H](C)[NH3+])O[C@H]1O[C@H](CO)[C@@H](O)[C@H](O)[C@H]1O

Synonyms: 4-O-[{2-D-alanyl-(2R)-glycerophospho}n-((2R)-glycerylphospho)]-N-acetyl-beta-D-mannosaminyl-(1->4)-N-acetyl-alpha-D-glucosaminyl-diphospho-ditrans,octacis-undecaprenol; CPD-75; a polyisoprenyl-major wall teichoic acid (B. subtilis 168)

KEGG C04457; MetaCyc CPD-75

Formed in:
- ATP + D-Alanine + (D-Ala1->2Gro-1-P)n <=> ADP + Phosphate + H+ + D-Alanyl-alanyl-poly(glycerolphosphate) (rxn06669, EC 6.3.2.16)
- Teichoic-P-Gro-Glc + 1-Phosphatidyl-2-O-D-Ala-Glycerol <=> D-Alanyl-alanyl-poly(glycerolphosphate) + L-1-PHOSPHATIDYL-GLYCEROL (rxn43493)
Consumed in:
- H2O + D-Alanyl-alanyl-poly(glycerolphosphate) + GlcNAc-(1->4)-MurNAc-pentapeptide-diphosphoundecaprenol <=> 2 H+ + Bactoprenyl diphosphate + di-trans,poly-cis-Undecaprenyl phosphate + Gro-P-Teichoic-peptidoglycan (rxn43297)